guanosine nucleotides degradation III (MetaCyc pathway; reactions matched in BKMS-react)

1. guanosine monophosphate + H2O = guanosine + phosphate
   enzyme:  (EC 3.1.3); alkaline phosphatase (EC 3.1.3.1) [Homo sapiens ALPP, ALPI, ALPG, ALPL; Mus musculus Iap, Alpg, Alpl; Saccharomyces cerevisiae S288C PHO8; Escherichia coli K-12 phoA; Bacillus subtilis subsp. subtilis str. 168 phoB, phoA, phoD]; acid phosphatase (EC 3.1.3.2) [Homo sapiens ACP7, ACP5, ACP1, ACP2, ACP3; Mus musculus Acp7, Acp5, Acp1, Acp2, Acp3; Saccharomyces cerevisiae S288C PHO3, PHO5, PHO11, PHO12, DIA3, LTP1; Escherichia coli K-12 aphA; Arabidopsis thaliana PAP10, PAP11, PAP12, PAP13, PAP15, PAP17, PAP18, PAP19, PAP20, PAP21, PAP22, PAP23]; inositol-phosphate phosphatase (EC 3.1.3.25) [Homo sapiens IMPA1, IMPA2; Mus musculus Impa1, Impa2; Saccharomyces cerevisiae S288C INM1, INM2; Escherichia coli K-12 suhB; Arabidopsis thaliana HISN7, IMPL1, VTC4; Bacillus subtilis subsp. subtilis str. 168 suhB]; 5'-nucleotidase (EC 3.1.3.5) [Homo sapiens NT5C1A, NT5C1B, NT5C3A, NT5C3B, NT5C2, NT5E, ACP3; Mus musculus Nt5c1a, Nt5c1b, Nt5c3a, Nt5c3b, Nt5c2, Nt5e, Acp3; Saccharomyces cerevisiae S288C SMN1; Escherichia coli K-12 nagD, surE, ushA, yjjG, yrfG; Bacillus subtilis subsp. subtilis str. 168 yfkN, suhB, yutF]; 3'-nucleotidase (EC 3.1.3.6) [Escherichia coli K-12 cpdB, surE; Bacillus subtilis subsp. subtilis str. 168 yfkN]; 5'-deoxynucleotidase (EC 3.1.3.89) [Homo sapiens NT5C1A, NT5E, HDDC2; Mus musculus Nt5c1a, Nt5e, Hddc2; Saccharomyces cerevisiae S288C YBR242W, YGK1; Escherichia coli K-12 yfbR]; exopolyphosphatase (EC 3.6.1.11) [Saccharomyces cerevisiae S288C PPN1, PPX1; Escherichia coli K-12 ppx, surE]
   note: natural substrates
   ids: KEGG R01227; MetaCyc RXN-7609; SABIO-RK 186; BRENDA BS401104
2. guanosine + phosphate = guanine + alpha-D-ribose 1-phosphate
   enzyme: purine-nucleoside phosphorylase (EC 2.4.2.1) [Homo sapiens LACC1, PNP; Mus musculus Lacc1, Pnp; Saccharomyces cerevisiae S288C PNP1; Escherichia coli K-12 deoD, pgeF, ppnP, xapA; Bacillus subtilis subsp. subtilis str. 168 deoD, pgeF, punA]; guanosine phosphorylase (EC 2.4.2.15); S-methyl-5'-thioadenosine phosphorylase (EC 2.4.2.28) [Homo sapiens LACC1, MTAP; Mus musculus Lacc1, Mtap; Saccharomyces cerevisiae S288C MEU1; Escherichia coli K-12 pgeF]
   note: This is a specific case of the non-specific reaction catalyzed by purine-nucleoside phosphorylase |FRAME:PNP-RXN|.  Even though a different EC reaction (EC 2.4.2.15) describes this specific reaction, the E. coli enzyme has been associated with this reaction, since EC 2.4.2.15 was defined for a much more specific rabbit bone marrow enzyme |CITS: [14008731]|.   ; natural substrates
   ids: KEGG R02147; MetaCyc RXN0-5199; SABIO-RK 187; BRENDA BR44271
3. guanine + H2O = xanthine + NH3
   enzyme: guanine deaminase (EC 3.5.4.3) [Homo sapiens GDA; Mus musculus Gda; Saccharomyces cerevisiae S288C GUD1; Escherichia coli K-12 guaD; Bacillus subtilis subsp. subtilis str. 168 guaD]
   note: natural substrates
   ids: KEGG R01676; MetaCyc GUANINE-DEAMINASE-RXN; SABIO-RK 127; BRENDA BR22740
4. xanthine + NAD+ + H2O = urate + NADH + H+
   enzyme: xanthine dehydrogenase (EC 1.17.1.4) [Homo sapiens XDH; Mus musculus Xdh; Escherichia coli K-12 xdhA, xdhB; Arabidopsis thaliana XDH1, XDH2; Bacillus subtilis subsp. subtilis str. 168 pucA, pucC, pucD, pucE]; xanthine oxidase (EC 1.17.3.2) [Homo sapiens XDH; Mus musculus Xdh]
   note: natural substrates
   ids: KEGG R02103; MetaCyc RXN0-901; SABIO-RK 196; BRENDA BR48027
Gene names in square brackets are Swiss-Prot proteins with that EC number.